MNXR206495: reaction in the MetaNetX namespace

Reaction: NADH + D-ribulose 5-phosphate + 2 H(+) = D-ribitol 5-phosphate + NAD(+)
Mass and charge balanced.

The same reaction in each source database:
- VMH R5POR: Nicotinamide adenine dinucleotide + D_Ribitol_5_phosphate => 2 h + Nicotinamide adenine dinucleotide - reduced + D-ribulose 5-phosphate(2-)
